MNXR109853: cobalt-precorrin-6B:NAD+ oxidoreductase

Reaction: NADH + H(+) + Cobalt-precorrin 6 = Co-precorrin-6B + NAD(+)
Mass and charge balanced.
Compounds:
- NADH (MNXM10; chebi:57945), C21H27N7O14P2, charge -2, SMILES NC(=O)C1=CN([C@@H]2O[C@H](COP(=O)([O-])OP(=O)([O-])OC[C@H]3O[C@@H](N4C=NC5=C4N=CN=C5N)[C@H](O)[C@@H]3O)[C@@H](O)[C@H]2O)C=CC1
- H(+) (MNXM1; mnx:PROTON), H, charge 1, SMILES [H+]
- Cobalt-precorrin 6 (MNXM736810; seedM:cpd08372), C44H45CoN4O16, charge -7, SMILES C[C@]1(CC(=O)[O-])C(CCC(=O)[O-])=C2C[C@@]3(C)C(=CC(=O)[O-])C(CCC(=O)[O-])=C4CC5=[N+]6C(=C(CC(=O)[O-])[C@@]5(C)CCC(=O)[O-])[C@]5(C)N7C(=CC1=[N+]2[Co-2]76[NH+]43)[C@@H](CCC(=O)[O-])[C@]5(C)CC(=O)[O-]
- Co-precorrin-6B (MNXM733197; chebi:72780), C44H47CoN4O16, charge -7, SMILES C[C@]1(CC(=O)[O-])C(CCC(=O)[O-])=C2C[C@@]3(C)C(CC(=O)[O-])=C(CCC(=O)[O-])C4=[N+]3[Co-2]35N6C(=CC1=[N+]23)[C@@H](CCC(=O)[O-])[C@](C)(CC(=O)[O-])[C@]6(C)[C@H]1[C@H](CC(=O)[O-])[C@@](C)(CCC(=O)[O-])C(=[N+]15)C4
- NAD(+) (MNXM8; chebi:57540), C21H26N7O14P2, charge -1, SMILES NC(=O)C1=CC=C[N+]([C@@H]2O[C@H](COP(=O)([O-])OP(=O)([O-])OC[C@H]3O[C@@H](N4C=NC5=C4N=CN=C5N)[C@H](O)[C@@H]3O)[C@@H](O)[C@H]2O)=C1
EC numbers: 1.3.1.106 (cobalt-precorrin-6A reductase)

The same reaction in each source database:
- KEGG R05812 (cobalt-precorrin-6B:NAD+ oxidoreductase): Cobalt-precorrin 6 + NADH + H+ <=> Cobalt-dihydro-precorrin 6 + NAD+
- Rhea 15625: Co-precorrin-6B + NAD(+) = Co-precorrin-6A + NADH + H(+)
- ModelSEED rxn39513 (cobalt-precorrin-6B:NAD+ oxidoreductase): NADH + 2 H+ + Cobalt-precorrin 6 = NAD + Cobalt-precorrin 6B
